Organism: Vibrio vulnificus (strain YJ016)

Sub-pathway: CDP-diacylglycerol from sn-glycerol 3-phosphate
Step 1 of 3: Glycerol-3-phosphate acyltransferase, gene plsB (VV0122), UniProt Q7MQ86, EC 2.3.1.15
  sn-glycerol 3-phosphate + an acyl-CoA = a 1-acyl-sn-glycero-3-phosphate + CoA [RHEA:15325]
  Location: Cell inner membrane; Peripheral membrane protein; Cytoplasmic side
  Evidence for the pathway: by sequence model

Pathway: CDP-diacylglycerol biosynthesis (phospholipid metabolism) in Vibrio vulnificus (strain YJ016).
